Cyanoamino acid metabolism in Acinetobacter baumannii AYE
Subsystem of Curated model of A. baumannii AYE (BioModels MODEL2406250007), a genome-scale metabolic model of Acinetobacter baumannii AYE. It holds 2 reactions and 1 gene.

reaction | equation | compartment | EC | gene rule | PMID
GGGTPP1 | N-Carbamoyl-beta-alanine + L-Glutamate + H+ -> Gamma-Glutamyl-beta-cyanoalanine | cytosol | - | ABAYE_RS14460 | -
GGGTPP2 | 3-Aminopropiononitrile + L-Glutamate + H+ -> Gamma-Glutamyl-beta-aminopropiononitrile | cytosol | - | ABAYE_RS14460 | -